CTP biosynthesis via de novo pathway in Limosilactobacillus reuteri (Lactobacillus reuteri)

Class: Pyrimidine metabolism

Sub-pathway: UDP from UMP (UMPK route)
Step 1 of 1: Uridylate kinase, gene pyrH, UniProt Q8VS53, EC 2.7.4.22
  UMP + ATP = UDP + ADP [RHEA:24400]
  Regulation: Allosterically activated by GTP. Inhibited by UTP.
  Location: Cytoplasm
  Function: Catalyzes the reversible phosphorylation of UMP to UDP.
  Evidence for the pathway: by sequence model
